Sgtb (MGI:MGI:2444615)
GO-CAM causal activity model. Organism: Mus musculus.

Annotated activities:
- Sgtb has protein heterodimerization activity [sequence orthology: PMID 12878599]
- Sgtb has protein homodimerization activity [sequence orthology: PMID 12878599]